L-methionine biosynthesis via salvage pathway in Oleidesulfovibrio alaskensis (strain ATCC BAA-1058 / DSM 17464 / G20) (Desulfovibrio alaskensis)

Class: Amino-acid biosynthesis

Sub-pathway: L-methionine from S-methyl-5-thio-alpha-D-ribose 1-phosphate
Step 1 of 6: Methylthioribose-1-phosphate isomerase, gene mtnA (Dde_0076), UniProt Q317L9, EC 5.3.1.23
  5-(methylsulfanyl)-alpha-D-ribose 1-phosphate = 5-(methylsulfanyl)-D-ribulose 1-phosphate [RHEA:19989]
  Function: Catalyzes the interconversion of methylthioribose-1-phosphate (MTR-1-P) into methylthioribulose-1-phosphate (MTRu-1-P).
  Evidence for the pathway: by sequence model
